# Mepyramine H1-Antihistamine Immune Response Action Pathway (SMP0175094, PW176781)

Organism: Homo sapiens
Category: Metabolite Pathway / Drug Action

## Proteins
Nuclear factor NF-kappa-B p105 subunit (NFKB1, P19838); Inositol 1,4,5-trisphosphate receptor type 1 (ITPR1, Q14643); Protein kinase C alpha type (PRKCA, P17252); Voltage-dependent P/Q-type calcium channel subunit alpha-1A (CACNA1A, O00555); Voltage-dependent L-type calcium channel subunit beta-1 (CACNB1, Q02641); Voltage-dependent calcium channel subunit alpha-2/delta-2 (CACNA2D2, Q9NY47); Histamine H1 receptor (HRH1, P35367); Phospholipase

## Genes in the diagram
PRKCB, GNAQ, PLCB1

## Compounds and other labels in the diagram
Antigen; Calcium; diacylglycerol; Histamine; Inhibition; Inositol 1,4,5-trisphosphate; Mepyramine; Phosphatidylinositol 4,5-bisphosphate; Protein

## Summary
Mepyramine is an antihistamine agent used for the symptomatic treatment of allergy, hypersensitivity reactions, and pruritic skin disorders. H1-antihistamines interfere with the agonist action of histamine at the H1 receptor and are administered to attenuate inflammatory process in order to treat conditions such as allergic rhinitis, allergic conjunctivitis, and urticaria. H1-antihistamines act on H1 receptors in T-cells to inhibit the immune response, in blood vessels to constrict dilated blood vessels, and in smooth muscles of lungs and intestines to relax those muscles. H1-antihistamines interfere with the agonist action of histamine at the H1 receptor and are administered to attenuate inflammatory process in order to treat conditions such as allergic rhinitis, allergic conjunctivitis, and urticaria. Reducing the activity of the NF-κB immune response transcription factor through the phospholipase C and the phosphatidylinositol (PIP2) signalling pathways also decreases antigen presentation and the expression of pro-inflammatory cytokines, cell adhesion molecules, and chemotactic factors. Furthermore, lowering calcium ion concentration leads to increased mast cell stability which reduces further histamine release. First-generation antihistamines readily cross the blood-brain barrier and cause sedation and other adverse central nervous system (CNS) effects (e.g. nervousness and insomnia). Second-generation antihistamines are more selective for H1-receptors of the peripheral nervous system (PNS) and do not cross the blood-brain barrier. Consequently, these newer drugs elicit fewer adverse drug reactions.

## References
PMID 22035879, PMID 7913608, PMID 2174351, PMID 31869110, PMID 29126136, PMID 11118617, PMID 10760467, PMID 9628581, PMID 7945203, PMID 7852357, PMID 7500840, PMID 11176968, PMID 10049321, PMID 8898206, PMID 1385409, PMID 1309651, PMID 7916667, PMID 9880589